Relations of Homo sapiens RBM26 in PhosphoSitePlus, through Pathway Commons

RBM26 has its phosphorylation controlled by CHEK1 [PMID 21851590].